Left side:
- 1,2-di-(5Z,8Z,11Z,14Z)-eicosatetraenoyl-sn-glycerol [1,2-diarachidonoyl-sn-glycerol]: CHEBI:77125; formula C43H68O5, charge 0; SMILES CCCCC/C=C\C/C=C\C/C=C\C/C=C\CCCC(=O)OC[C@H](CO)OC(=O)CCC/C=C\C/C=C\C/C=C\C/C=C\CCCCC
- ATP [ATP(4−)]: CHEBI:30616; formula C10H12N5O13P3, charge -4; SMILES Nc1ncnc2c1ncn2[C@@H]1O[C@H](COP(=O)([O-])OP(=O)([O-])OP(=O)([O-])[O-])[C@@H](O)[C@H]1O
Right side:
- 1,2-di-(5Z,8Z,11Z,14Z)-eicosatetraenoyl-sn-glycero-3-phosphate [1,2-diarachidonoyl-sn-glycero-3-phosphate(2−)]: CHEBI:77126; formula C43H67O8P, charge -2; SMILES CCCCC/C=C\C/C=C\C/C=C\C/C=C\CCCC(=O)OC[C@H](COP(=O)([O-])[O-])OC(=O)CCC/C=C\C/C=C\C/C=C\C/C=C\CCCCC
- ADP [ADP(3−)]: CHEBI:456216; formula C10H12N5O10P2, charge -3; SMILES Nc1ncnc2c1ncn2[C@@H]1O[C@H](COP(=O)([O-])OP(=O)([O-])[O-])[C@@H](O)[C@H]1O
- H(+) [hydron]: CHEBI:15378; formula H, charge 1; SMILES [H+]
Reaction SMILES (left to right): CCCCC/C=C\C/C=C\C/C=C\C/C=C\CCCC(=O)OC[C@H](CO)OC(=O)CCC/C=C\C/C=C\C/C=C\C/C=C\CCCCC.NC1=NC=NC2=C1N=CN2[C@@H]1O[C@H](COP(=O)([O-])OP(=O)([O-])OP(=O)([O-])[O-])[C@@H](O)[C@H]1O>>CCCCC/C=C\C/C=C\C/C=C\C/C=C\CCCC(=O)OC[C@H](COP(=O)([O-])[O-])OC(=O)CCC/C=C\C/C=C\C/C=C\C/C=C\CCCCC.NC1=NC=NC2=C1N=CN2[C@@H]1O[C@H](COP(=O)([O-])OP(=O)([O-])[O-])[C@@H](O)[C@H]1O.[H+]
Status: approved, chemically balanced.

Enzymes curated in Swiss-Prot (5 proteins, 3 organisms):
- Homo sapiens (Human): DGKE, Diacylglycerol kinase epsilon (P52429; physiological direction left-to-right; experimental; PMID:22108654); DGKZ, Diacylglycerol kinase zeta (Q13574; physiological direction left-to-right; experimental; PMID:22108654)
- Mus musculus (Mouse): Dgkz, Diacylglycerol kinase zeta (Q80UP3; physiological direction left-to-right; by similarity); Dgke, Diacylglycerol kinase epsilon (Q9R1C6; physiological direction left-to-right; by similarity)
- Rattus norvegicus (Rat): Dgkz, Diacylglycerol kinase zeta (O08560; physiological direction left-to-right; by similarity)

Literature: PMID:22108654

These participants make up RHEA:40351: 1,2-di-(5Z,8Z,11Z,14Z)-eicosatetraenoyl-sn-glycerol + ATP = 1,2-di-(5Z,8Z,11Z,14Z)-eicosatetraenoyl-sn-glycero-3-phosphate + ADP + H(+)
